TNS3 (Homo sapiens): relations recorded in Comparative Toxicogenomics Database
Gene-to-gene relations here were derived automatically, often by joining two papers through a shared chemical. They need not mean that one gene acts on the other.

TNS3 has its expression controlled by ESR2 [PMID 19059307]; TGFB1 [PMID 30165855].
TNS3 is affected by (-)-epigallocatechin 3-gallate [PMID 22079256]; 17beta-estradiol [PMID 19619570, 21185374, 30165855, 32622090]; 2,3,7,8-tetrachlorodibenzodioxine [PMID 19619570, 20106945, 21632981, 26238291, 32109520]; 2,4-dibromophenyl 2,4,6-tribromophenyl ether [PMID 31675489]; 2-methylcholine [PMID 21179406]; CGP 52608 [PMID 28238834]; Copper [PMID 24690739]; Dasatinib [PMID 20579391]; FR900359 [PMID 37730182]; N(alpha)-methyl-L-tryptophan [PMID 31054353]; N,N,N',N'-tetrakis(2-pyridylmethyl)ethylenediamine [PMID 12756304]; S-(1,2-dichlorovinyl)-L-cysteine [PMID 33725128]; acetylsalicylic acid [PMID 11906190]; acrolein [PMID 32699268, 32845096]; acrylamide [PMID 28959563, 32763439]; aflatoxin B1 [PMID 30157460]; all-trans-retinoic acid [PMID 17431108, 21934132, 23724009]; alpha-pinene [PMID 32699268]; arachidonic acid [PMID 16704987]; arsenite(3-) [PMID 23974009]; atrazine [PMID 22378314]; benzo[a]pyrene [PMID 19770486, 20064835, 20106945, 21632981, 27901495, 30157460]; benzo[a]pyrene diol epoxide I [PMID 19150397]; bisphenol A [PMID 25181051, 30903817, 31601247]; butan-1-ol [PMID 29432896].
TNS3 is affected by butanal [PMID 26079696]; cadmium atom [PMID 35301059]; caffeine [PMID 35688186]; cisplatin [PMID 19561079, 21603599]; cobalt dichloride [PMID 19376846, 24386269]; copper(II) oxide [PMID 22077320]; coumarin [PMID 35688186]; cyclosporin A [PMID 20106945, 25562108]; dicrotophos [PMID 28302478]; disulfiram [PMID 24690739]; ethyl methanesulfonate [PMID 23649840]; folic acid [PMID 21867686, 25629700]; fulvestrant [PMID 31601247]; hydrogen peroxide [PMID 20044591]; ivermectin [PMID 32959892]; lead(0) [PMID 19921347]; leflunomide [PMID 28988120]; methyl methanesulfonate [PMID 23649840]; ozone [PMID 32699268, 32845096]; paracetamol [PMID 21420995, 33387578]; perfluorooctanoic acid [PMID 26879310]; polychlorobiphenyl [PMID 21334430]; potassium chromate [PMID 22079256]; quercetin [PMID 35688186]; raloxifene hydrochloride [PMID 19059307, 21185374].
TNS3 is affected by silicon dioxide [PMID 25351596]; sodium dichromate [PMID 17685462]; sulindac [PMID 11906190]; sunitinib [PMID 31533062]; tamoxifen [PMID 19059307]; temozolomide [PMID 31758290]; thapsigargin [PMID 22378314]; triacsin C [PMID 16704987]; trichostatin A [PMID 24935251, 28542535]; tris(2-butoxyethyl) phosphate [PMID 29024780]; tunicamycin [PMID 22378314]; valproic acid [PMID 28001369, 29154799]; volatile organic compound [PMID 32699268]; zinc sulfate [PMID 12756304].
TNS3 is in a complex with RORA.